OptFlux repository model AraGEM: Phenylalanine, tyrosine and tryptophan biosynthesis
Organism: Arabidopsis thaliana
18 reactions and 33 genes.

reaction | equation | compartment | EC | gene rule | PMID
prephenate dehydratase family protein | L-Arogenate → L-Phenylalanine + H2O_c + CO2_c | cytosol | 4.2.1.91 | - | -
prephenate dehydratase family protein | Prephenate ⇌ Phenylpyruvate + H2O_c + CO2_c | cytosol | 4.2.1.51 | - | -
2-dehydro-3-deoxyphosphoheptonate aldolase, putative / 3-deoxy-D-arabino-heptulosonate 7-phosphate synthase, putative / DAHP synthetase, putative | Phosphoenolpyruvate_c + D-Erythrose 4-phosphate + H2O_c → 2-Dehydro-3-deoxy-D-arabino-heptonate 7-phosphate + Orthophosphate_c | cytosol | 2.5.1.54 | AT1G22410 or DHS2 or DHS1 | -
3-dehydroquinate synthase, putative | 2-Dehydro-3-deoxy-D-arabino-heptonate 7-phosphate → 3-Dehydroquinate + Orthophosphate_c | cytosol | 4.2.3.4 | AT5G66120 | -
3-phosphoshikimate 1-carboxyvinyltransferase, putative / 5-enolpyruvylshikimate-3-phosphate, putative / EPSP synthase, putative | Phosphoenolpyruvate_c + Shikimate 3-phosphate ⇌ Orthophosphate_c + 5-O-(1-Carboxyvinyl)-3-phosphoshikimate | cytosol | 2.5.1.19 | AT1G48860 or AT2G45300 | -
chorismate synthase, putative / 5-enolpyruvylshikimate-3-phosphate phospholyase, putative | 5-O-(1-Carboxyvinyl)-3-phosphoshikimate → Chorismate + Orthophosphate_c | cytosol | 4.2.3.5 | EMB1144 | -
anthranilate synthase beta subunit, putative | Chorismate + NH3_c → Anthranilate + Pyruvate_c + H2O_c | cytosol | 4.1.3.27 | AT1G24807 or AT1G24909 or ASB1 or ASA2 or AT3G55870 or ASA1 or AT5G57890 | -
anthranilate phosphoribosyltransferase | N-(5-Phospho-D-ribosyl)anthranilate + Pyrophosphate_c ⇌ Anthranilate + 5-Phospho-alpha-D-ribose 1-diphosphate | cytosol | 2.4.2.18 | TRP1 | -
tryptophan synthase, alpha subunit, putative | L-Serine_c + Indoleglycerol phosphate ⇌ L-Tryptophan + (2R)-2-Hydroxy-3-(phosphonooxy)-propanal_c + H2O_c | cytosol | 4.2.1.20 | TSA1 or AT4G02610 or TSB2 or TSBtype2 or TSB1 | -
tryptophan synthase, alpha subunit, putative | Indoleglycerol phosphate ⇌ Indole + (2R)-2-Hydroxy-3-(phosphonooxy)-propanal_c | cytosol | 4.1.2.8 | - | -
anthranilate synthase beta subunit, putative | Chorismate + L-Glutamine_c → Anthranilate + Pyruvate_c + L-Glutamate_c | cytosol | 4.1.3.27 | AT1G24807 or AT1G24909 or ASB1 or ASA2 or AT3G55870 or ASA1 or AT5G57890 | -
aspartate aminotransferase, cytoplasmic isozyme 2 / transaminase A (ASP4) | L-Tyrosine + 2-Oxoglutarate_c ⇌ 3-(4-Hydroxyphenyl)pyruvate + L-Glutamate_c | cytosol | 2.6.1.57 | - | -
chorismate mutase, putative | Chorismate ⇌ Prephenate | cytosol | 5.4.99.5 | CM3 or CM1 or CM2 | -
tRNA synthetase beta subunit family protein | ATP_c + L-Phenylalanine + tRNA(Phe)_c → AMP_c + Pyrophosphate_c + L-Phenylalanyl-tRNA(Phe)_c | cytosol | 6.1.1.20 | AT1G72550 or AT3G58140 or AT4G39280 | -
shikimate kinase, putative | ATP_c + Shikimate → ADP_c + Shikimate 3-phosphate | cytosol | 2.7.1.71 | SK1 or SK2 | -
tRNA synthetase class I (W and Y) family protein | ATP_c + L-Tyrosine + tRNA(Tyr)_c → AMP_c + Pyrophosphate_c + L-Tyrosyl-tRNA(Tyr)_c | cytosol | 6.1.1.1 | AT2G33840 or EMB2768 | -
indole-3-glycerol phosphate synthase (IGPS) | 1-(2-Carboxyphenylamino)-1'-deoxy-D-ribulose 5'-phosphate → Indoleglycerol phosphate + CO2_c + H2O_c | cytosol | 4.1.1.48 | AT2G04400 or AT5G48220 | -
EMB3004,MEE32 (EMBRYO DEFECTIVE 3004), 3-dehydroquinate dehydratase, NADP binding , binding , catalytic, shikimate 5-dehydrogenase | Shikimate + NADP+ ⇌ 3-Dehydroshikimate + NADPH + H+_c | cytosol | 1.1.1.25, 4.2.1.10 | MEE32 | -

Genes: AT1G24807, AT1G24909, ASB1, ASA2, AT3G55870, ASA1, AT5G57890, TRP1, EMB1144, CM3, CM1, CM2, AT1G22410, DHS2, DHS1, SK1, SK2, TSA1, AT4G02610, TSB2, TSBtype2, TSB1, AT2G33840, EMB2768, AT5G66120, AT1G48860, AT2G45300, AT2G04400, AT5G48220, AT1G72550, AT3G58140, AT4G39280, MEE32